Organism: Homo sapiens
Source: TRRUST v2
Content: regulatory links found by sentence-based text mining and checked by hand

Activated targets (1):
- SCARF1 (scavenger receptor class F member 1): PMID 11978792

Transcription factor: ZNF444 (zinc finger protein 444)
